Text mining of the figure suggests these Homo sapiens genes: WNT3A, AXIN2, APC, CTNNB1, LEF1, NKD1, HES7, NRARP, TF, FGFR1, LFNG, DUSP4, SPRY2, LAP
Text mining of the figure suggests these Mus musculus genes: Wnt3a, Ce2, ras, Axin2, Apc, Ctnnb1, Lef1, Nkd1, Hes7, Nrarp, Fgf8, Notch1, Fgfr1, Lfng, Dusp4, Spry2

Caption: Crosstalk between the three distinct oscillators that function in the mouse PSM.(a) Schematic diagram of a signalling and a responding cell in the mouse PSM, detailing cyclic genes of the Notch, Fgf and Wnt pathways. Notch and Fgf-regulated cyclic genes oscillate asynchronously to cyclic genes of the Wnt pathway . A large number of the cyclic genes are involved in negative feedback loops . The very basic circuitry of the three signalling pathways is represented here. N.B. Hes7 expression is Fgf-dependent in the caudal PSM only. Hashed line represents interactions that to date have only been shown in tissues outside of the PSM . (b) The crosstalk indicated between the three pathways in this part of the figure are interactions that have been demonstrated specifically within the PSM largely through the analysis of mouse mutants and some pharmacological studies . As such, it is not clear if these interactions are direct. These analyses rely on analysis of mRNA expression of the various pathway components as indicated by italicised gene names. The interactions are colour coded such that regulation of the Wnt or Fgf pathway components by the Notch pathway are indicated in pink, input from the Wnt signalling pathway to the regulation of Notch or Fgf components are in blue. Regulation of the Notch or Wnt pathway components by the Fgf pathway is indicated in green. Dll1, Delta-like 1; DACT1, dapper homologue 1; DSH, dishevelled; DUSP4/6, dual specificity phosphatase 4/6; FGFR1, FGF receptor 1; GSK3, glycogen synthase kinase 3; Hes7, hairy and enhancer of split related 7; LFNG, lunatic fringe; LRP, low density lipoprotein receptor-related protein; NICD, Notch intracellular domain; NKD1, naked cuticle 1 homologue; Nrarp, Notch-regulated ankyrin repeat protein; RBP, recombination signal binding protein for immunoglobulin kappa J region; Spry 2/4, sprouty 2 and sprouty 4; CKI, Casein kinase I. ERK, mitogen-activated protein kinase 1 (MAPKK); MEK, mitogen-activated protein (MAPK); Raf, MAP kinase kinase kinase (MAP3K); Ras, small GTPase; GRB2, growth factor receptor-bound protein 2; SHP2, Src homology region 2-containing protein tyrosine phosphatase 2; SOS, son of sevenless; FRS2, Fibroblast growth factor receptor substrate 2; APC, protein encoded by the adenomatosis polyposis coli gene; Lef, Lymphoid enhancer-binding factor; Hey, Hairy/enhancer-of-split related with YRPW motif protein; TF, Transcription factor complex.
Paper: The segmentation clock mechanism moves up a notch. Sarah Gibb, et al. Trends Cell Biol. 2010 Oct;20(10-2):593-600. PMC2954312, F2
Pathway figure: Crosstalk between the three distinct oscillators that function in the mouse PSM.(a) Schematic diagram of a signalling and a responding cell in the mouse PSM, detailing cyclic genes of the Notch, Fgf and Wnt pathways
